Caption: Mechanisms of action of repurposed drugs targeting the mitogen-activated protein kinase signaling pathway. Purple form indicated main pathway proteins; light blue form indicated drugs; dark blue form indicated proteins involved in the mechanism of action of the drug; “?” symbol indicated target is not clear. KLF: Krupple-like factor; DDIT4: DNA damage inducible transcript 4; MEK: Mitogen-activated protein; ERK: Extracellular signal-regulated kinase; MAPK: Mitogen-activated protein kinase
Paper: Targetable pathways for drug repurposing in gastric cancer. Alba Valero-Almingol, et al. World J Gastroenterol. 2025 Oct 21;31(39). PMC12576563, F1
Pathway figure: Action of repurposed drugs targeting the mitogen-activated protein kinase signaling pathway
